Organism: Homo sapiens
Source: HTRIdb
Content: experimentally verified transcription factor binding to human genes, grouped by technique and paper

Chromatin Immunoprecipitation, PMID 17671186 (1):
- CDH1 (cadherin 1)

Transcription factor: SNAI1 (snail family transcriptional repressor 1)
